Sirtuins in attenuating plaque vulnerability in atherosclerosis
Role of sirtuins in attenuating plaque vulnerability in atherosclerosis. Prathosh Velpuri, et al. Mol Cell Biochem. 2023 Mar 23 :1-12. PMC10034899, F1

Inflammatory pathway leading to cascade resulting in plaque vulnerability and the effect of Sirtuins attenuating pro-inflammatory mediators. Intimal injury during vascular intervention or during atherogenesis induce release of DAMPs which stimulate inflammatory signaling by activating Toll-like receptors (TLRs) and receptor for advanced glycation end-products (RAGE) leading to immune response involving increased recruitment of innate and adaptive immune cells, secretion of pro-inflammatory cytokines, and NLRP3 inflammasome activation. Altogether, they cause chronic inflammation in the plaque and induce vulnerability. Intimal injury also causes disruption of vasa-vasorum and leads to hypoxia and oxidative stress which in turn activate sirtuins. Increased sirtuins act as oxidative stress scavenger and reduce oxygen radicals and decrease oxidative stress which may lead to attenuated plaque vulnerability

Possible Homo sapiens genes, matched automatically to the figure's text: HMGB1, NLRP3, IL6
